Pathway figure: Proposed signaling mechanism for the effects of amlexanox on LPS-induced neuroinflammation in BV2 microglial cells
Paper: Amlexanox attenuates LPS-induced neuroinflammatory responses in microglial cells via inhibition of NF–κB and STAT3 signaling pathways. Thach Phan Van, et al. Sci Rep. 2024;14(NA). PMC10834963, F8
Possible Homo sapiens genes, matched automatically to the figure's text: STAT3, CCL2, CXCL10

Caption: Proposed signaling mechanism for the effects of amlexanox on LPS-induced neuroinflammation in BV2 microglial cells. Activation of toll-like receptor-4 (TLR4) with LPS leads to activation of IKKε, MAPKs, AKT, NF-κB complex, and STAT3. Amlexanox (a TBK1/IKKε selective inhibitor) can either directly or indirectly (via AKT and p38 MAPK) attenuate NF-κB activity. Inhibition of TBK/IKKε could also impair STAT3 signaling pathway, which further attenuates neurotoxic factors. The figure was created with BioRender (biorender.com)
